SNR73 (SGD:S000007307)
Organism: Saccharomyces cerevisiae S288C
Type: Gene Ontology causal activity model

Annotated activities:
- SNR73 acts in rRNA methylation [mutant phenotype: PMID 9891049]
- SNR73 has rRNA 2'-O-ribose methylation guide activity [mutant phenotype: PMID 9891049]
Other statements:
- SNR73 (located in nucleolus) [curator inference: PMID 10024243]
- SNR73 (part of box C/D methylation guide snoRNP complex) [curator inference: PMID 10024243]